Curated chemical-gene interactions, Comparative Toxicogenomics Database
Organism: Equus caballus

The compound results in decreased activity of protein:
- BCHE (PMID 22023459)

Compound: N-((5-(3-(1-benzylpiperidin-4-yl)propoxy)-1-methyl-1H-indol-2-yl)methyl)-N-methylprop-2-yn-1-amine (MeSH C570530)
